Melatonin (cpd01124) in ModelSEED biochemistry

formula C13H16N2O2, charge 0, mass 232.0; SMILES COc1ccc2[nH]cc(CCNC(C)=O)c2c1; InChIKey DRLFMBDRBRZALE-UHFFFAOYSA-N

Synonyms: 5-methoxy-N-acetyltryptamine; N-[2-(5-methoxyindol-3-yl)ethyl]acetamide; N-acetyl-5-methoxy-tryptamine; N-Acetyl-5-methoxytryptamine; N-[2-(5-methoxy-1H-indol-3-yl)ethyl]acetamide; melatonine

KEGG C01598; MetaCyc N-ACETYL-5-METHOXY-TRYPTAMINE; ChEBI 16796; BiGG melatn

Formed in:
- S-Adenosyl-L-methionine + N-Acetylserotonin <=> S-Adenosyl-homocysteine + H+ + Melatonin (rxn02244, EC 2.1.1.4)
- Acetyl-CoA + 5-MeOT <=> CoA + H+ + Melatonin (rxn56031)
Consumed in:
- O2 + Melatonin => Formyl-N-acetyl-5-methoxykynurenamine (rxn02592, EC 1.13.11.52)
- O2 + Melatonin + Reduced flavoprotein <=> H2O + 6-Hydroxymelatonin + Oxidized flavoprotein (rxn06427, EC 1.14.14.1)
- O2 + Melatonin + Reduced-Flavoproteins <=> H2O + H+ + 6-Hydroxymelatonin + Oxidized-Flavoproteins (rxn21357, EC 1.14.14.1)
- O2 + Melatonin + Reduced-Flavoproteins <=> H2O + Formaldehyde + H+ + N-Acetylserotonin + Oxidized-Flavoproteins (rxn21358, EC 1.14.14.1)
- H2O + Melatonin <=> Acetate + 5-MeOT (rxn21367)
- H2O2 + Melatonin => 2 H+ + Formyl-N-acetyl-5-methoxykynurenamine (rxn21372)
- O2 + Melatonin + Reduced flavin <=> H2O + H+ + 6-Hydroxymelatonin + Flavin (rxn42084)
- 2 H2O2 + Melatonin => 2 H2O + Formyl-N-acetyl-5-methoxykynurenamine (rxn43948)
- O2 + Melatonin + Reduced flavin <=> H2O + Formaldehyde + H+ + N-Acetylserotonin + Flavin (rxn48445)
- O2 + 2-Oxoglutarate + Melatonin => CO2 + Succinate + 2-hydroxymelatonin (rxn55271)